Regulation of HIFA subunits by O2 availability and other intracellular metabolites
The impact of O2 availability on human cancer. Jessica A. Bertout, et al. Nat Rev Cancer. ;8(12):967-975. PMC3140692, F2

Regulation of HIF-α subunits by O2 availability and other intracellular metabolites. In oxygen replete cells, the HIF-prolyl hydroxylases (PHDs) are active, resulting in the hydroxylation of proline residues in HIF-α and their targeted degradation via the pVHL-proteosome pathway. “Factor-inhibiting HIF” (FIH) hydroxylation of an asparagine residue in the C-terminus of the HIF-α subunit, blocks p300 co-factor recruitment. This results in the inactivation of HIF-α subunit transcriptional activity. All of these processes are inhibited when O2 levels decrease or cells exhibit increased levels of reactive oxygen species (ROS) and other metabolites such as fumerate, succinate, and nitric oxide (NO). Here, the HIF-α subunits are stabilized, they recruit co-activators such as p300, and activate HIF target genes, as described in .

Possible Homo sapiens genes, matched automatically to the figure's text: HIF3A, EPAS1, HIF1A, EP300, ARNT2, ARNT
